MicroRNAs as potential therapeutic targets in kidney disease
MicroRNAs as potential therapeutic targets in kidney disease. Ivan G Gomez, et al. J Formos Med Assoc. ;112(5):237-243. PMC4017353, F3

MiR-21 silences the transcriptional regulator PPARα and many of the downstream enzymes in fatty acid metabolism that are also regulated by PPARα, including transporters and enzymes (shown in grey) of the β-oxidation metabolic pathway of fatty acids that occurs in peroxisomes and mitochondria. The consequence of miR-21 activity is to reduce metabolism of fatty acids. In addition, miR-21 increases reactive oxygen species and toxin formation/accumulation. First, by suppressing peroxisome formation and activity, the metabolism of H2O2 is retarded by miR-21, and second, miR-21 silences genes that inhibit ROS generation in mitochondria, including MPV17-like which exerts its inhibitory function by binding to the mitochondrial protease HrtA2. In this configuration HrtA2 is also anti-apoptotic.

Automatic matches of the figure's words to Homo sapiens gene names (unchecked): HMOX2, PHEX, PPARA, HTRA2
